# C1y-C8x:O1a-*:C1z+C2y-C8y+C8y; C1z-C8y:O1a-*:C1y+C1z+C5x-C8x+C8y+C5x; C1z-C8y:O1a-*:C1z+C5x+C5x-C8y+C5x+C8y; C5x-C8y:*-*:C1z+C2x+O5x-C8y+C8x+O1a
KEGG reaction class RC02681 (atom-type changes at the reaction centre, the different atoms and the matched atoms)

[Substrate-product pairs]
Tetracenomycin C / Tetracenomycin A2
Tetracenomycin B2 / 8-Demethyltetracenomycin C

[Reactions]
Tetracenomycin A2 + 2 Oxygen + H2O + 2 NADPH + 2 H+ <=> Tetracenomycin C + 2 NADP+ + 2 H2O (R06704)
Tetracenomycin B2 + 2 Oxygen + H2O + 2 NADPH + 2 H+ <=> 8-Demethyltetracenomycin C + 2 NADP+ + 2 H2O (R10954)

[Pathways]
Biosynthesis of type II polyketide products (rn01057)
Metabolic pathways (rn01100)
Biosynthesis of secondary metabolites (rn01110)

[Orthologs]
tetracenomycin A2 monooxygenase-dioxygenase [EC:1.14.13.200] (K15972)
